Curated chemical-gene interactions, Comparative Toxicogenomics Database
Organism: organism not stated

The compound results in decreased activity of protein:
- UGT1A4 (PMID 20092275)

Compound: hecogenin (MeSH C007908)
